Glial cell line-derived neurotrophic factor can signal through a Ras-induced pathway in SSCs
Regulation of the Spermatogonial Stem Cell Niche. N Kostereva, et al. Reprod Domest Anim. ;43(Suppl 2):386-392. PMC2904914, F2

Glial cell line-derived neurotrophic factor can signal through a Ras-induced pathway in SSCs. The GDNF can promote cell cycle progression via activation of the Ras/ERK1/2 pathway. Downstream events are also depicted. ‘P’ indicates ‘phosphorylate’, and ‘A’ denotes ‘activate’ (from )

Candidate Homo sapiens genes, from OCR of the figure and alias matching: GDNF, GFRA1, RET, GRB2, ATF1, CDK2
